Organism: Arabidopsis thaliana
Source: AraCyc PMN 17

Reaction steps:
1. β-D-fructofuranose 1,6-bisphosphate + H2O => β-D-fructofuranose 6-phosphate + phosphate (EC 3.1.3.11)
   enzyme: fructose-bisphosphatase, encoded by AT5G64380, AT3G05170, AT1G08940
   enzyme: fructose 1,6-bisphosphatase, encoded by HCEF1 (AT3G54050); evidence: PMID 18811733, 1849642, 10581254. Note: Note: The information concerning this enzyme described below was determined using HCEF1 from Arabidopsis thaliana. However, there is no strong evidence that sequence of the HCEF1 protein from Arabidopsis thaliana is notably different from the protein sequence for Arabidopsis thaliana, therefore it seems likely the the proteins will behave in the same manner. HCEF1 is a chloroplastic fructose 1,6-bisphosphatase (FBPase)[PMID 15028209, 16207701, 15448173]. This enzyme likely plays a role in the Calvin-Benson-Bassham cycle in the stroma of the chloroplast [PMID 16207701, 15448173]. Although it is not predicted to have a direct role in cytosolic sucrose formation (which involves the cytosolic FBP), plants with reduced levels of HCEF1 have increased levels of sucrose. They also have net higher photosynthetic rates and higher cyclic electron flow [PMID 20081115, 15448173], in contrast to plants with reduced cytosolic FBP that exhibit a reduction in photosynthesis [PMID 18811733]. FBPase enzymes typically exist as homotetrameric complexes [PMID 1849642], but this has not yet been experiementally verified for HCEF1. In addition, these enzymes are typically subject to allosteric inhibition by β-D-fructose 2,6-bisphosphate and AMP. Although the cytosolic and chloroplastic versions of this protein are structurally quite similar, the chloroplastic isoforms typically have an extra loop of 20–30 amino acids that contains three cysteines that are required for the disulfide bridge that allows for light-mediated redox-based regulation of this enzyme [PMID 10581254].
   enzyme: fructose-1,6-bisphosphatase, encoded by FINS1 (AT1G43670); evidence: PMID 21253566, 10998187, 18811733, 1849642. Note: FINS1 is a fructose-1,6-bisphosphatase based on enzymatic assays performed on Arabidopsis thaliana col protoplasts overexpressing FINS1. Mutation of two conserved serine residues (S126A, S127A) abolishes the enzyme's catalytic activity. Unlike its chloroplastic counterpart cpFBP, FINS1 likely plays a role in sucrose cytosolic metabolism in the light [PMID 21253566]. Therefore, it is not surprising that fins1 mutants have reduced levels of sucrose and have elevated levels of starch during the day [PMID 10998187]. This enzyme, in addition to catalyzing the formation of D-fructose-6-phosphate, appears to play a role in fructose-mediated signaling that is independent of its enzymatic activity [PMID 21253566]. In addition, atcfbp-1 mutants have reduced photosynthetic rates [PMID 18811733]. Although FINS1 is expected to be cytosolic, a GFP-tagged version localizes to the cytoplasm and the nucleus. It is unclear whether its signaling function depends on its nuclear localization [PMID 21253566]. FBPase enzymes typically exist as homotetrameric complexes [PMID 1849642], but this has not yet been experiementally verified for FINS1. In addition, these enzymes are typically subject to allosteric inhibition by β-D-fructose 2,6-bisphosphate and AMP.
   follows step 4
2. an [HPr protein]-Nπ-phospho-L-histidine [in] + D-glucopyranose [out] => D-glucopyranose 6-phosphate [in] + an [HPr]-L-histidine [in] (EC 2.7.1.199)
   no enzyme is linked to this step in the database
3. α-D-glucose 6-phosphate <=> β-D-fructofuranose 6-phosphate (EC 5.3.1.9)
   enzyme: glucose-6-phosphate isomerase, encoded by AT5G42740
   enzyme: phosphoglucose isomerase, encoded by PGI1 (AT4G24620); evidence: PMID 10806248. Note: An Arabidopsis mutant (pgi1-1) with a missense mutation of the PGI1 gene has a reduced plastidic phosphoglucose isomerase (PGI) activity representing only 6.5% of that of the wild-type [PMID 10806248]. The mutant is deficient in starch synthesis.
4. ATP + β-D-fructofuranose 6-phosphate => H+ + ADP + β-D-fructofuranose 1,6-bisphosphate (EC 2.7.1.11)
   enzyme: 6-phosphofructokinase, encoded by AT4G26270, AT1G19600, AT5G47810, AT4G27600, AT5G61580, AT1G06730, AT2G22480, AT4G32840, AT4G29220, AT5G56630
   follows step 1
5. β-D-fructofuranose 1,6-bisphosphate <=> glycerone phosphate + D-glyceraldehyde 3-phosphate (EC 4.1.2.13)
   enzyme: fructose-bisphosphate aldolase, encoded by AT2G01140, AT2G36460, AT4G38970, AT4G26530, AT3G52930, AT5G03690, AT2G21330, AT4G26520
6. glycerone phosphate <=> D-glyceraldehyde 3-phosphate (EC 5.3.1.1)
   enzyme: triose-phosphate isomerase, encoded by AT2G21170; located in chloroplast; evidence: PMID 20097871. Note: This enzyme appears to be important for allowing seedlings to make use of seed energy stores before they can become autotrophic [PMID 20097871]. pdTPI had an activity of 32.2 nmol min^-1 mg^-1 when assayed in vitro [PMID 20097871]. A ptPDI mutant with reduced transcript levels (SALK_152526) is severely stunted in growth. The seeds germinate at a rate comparable to wild type seeds but they begin to show aberrant phenotypes 3 to 4 days post-germination. Their cotyledons are paler and their primary roots are shorter than in wild type seedlings. The mutants have fewer chloroplasts per cell and the chloroplast differentiation seems to be delayed. They have fewer starch granules in their stroma. These mutants grow like wild type seedlings under dark-grown conditions. Light-grown pdtpi mutant tissue has roughly 40% less triose phosphate isomerase activity than comparable wild-type tissue. pdtpi seedlings also have elevated levels of glycerol, glycerol-3-phosphate, and dihydroxyacetone phosphate (DHAP) and reduced levels of glyceraldehyde-3-phosphate [PMID 20097871]. The level of methylglyoxal (MG) is doubled in mutant seedlings. Total lipid content is slightly reduced, but there are notable differences between various lipid components (e.g. MGDG vs. DGDG). Overall the changes in composition indicate an enhancement of the eukaryotic galactolipid biosynthesis pathway and a decrease in the prokaryotic pathway variant. DHAP and MG accumulation in the mutant may be responsible for many of the aberrant phenotypes [PMID 20097871].
   enzyme: triose-phosphate isomerase, encoded by AT3G55440; inhibited by glutathione disulfide; evidence: PMID 12881492. Note: A triose-phosphate isomerase (TGI)-encoding gene of Arabidopsis thaliana was cloned through PCR amplification and expressed in E. coli from which recombinant enzymes were extracted [PMID 12881492]. The enzyme proved to be very labile in the absence of bovine serum albumine (BSA) which, being rich in cysteine residues, serves as an antioxidant stabilizing agent. Under these conditions, the enzyme was shown to have triose-phosphate isomerase activity [PMID 12881492]. The activity of the enzyme is reduced to less than 20% in the presence of 2.5 mM glutathione disulfide. This inactivation is reversible by addition of glutathione. In the absence of BSA or L-dithiothreitol, the recombinant enzyme was rapidly and irreversibly inactivated, suggesting that it is subject to spontaneous oxidation. This phenomenon is promoted by the addition of glutathione [PMID 12881492].
7. D-glyceraldehyde 3-phosphate + phosphate + NAD+ <=> H+ + 3-phospho-D-glyceroyl phosphate + NADH (EC 1.2.1.12)
   enzyme: glyceraldehyde-3-phosphate dehydrogenase (NAD(H)-dependent, encoded by GapB (AT1G42970.1). Note: It is unclear whether this enzyme is capable of functioning as a monomer. In higher plant chloroplasts, the GapB enzyme is part of an A2B2 heterotetramer (see AB-GADPH and AB-GADPH). Interestingly, the GapB protein is very similar to the GapA proteins in its N-terminal end, but, it has a C-terminal extension (CTE) with homology to a portion of the CP12 negative regulatory protein (see CP12-2). While CP12-2) makes the A4-GADPH complex redox-sensitive, the CTE of GapB makes the A2B2 complex redox-sensitive and subject to autoregulation. Both of these mechanisms help to reduce the NADPH-dependent activity of the enzyme complexes in the dark [PMID 17031544]. GapB has not yet been experimentally characterized in Arabidopsis, but its activity and participation in complexes has been inferred from other studies in the chloroplasts of higher plants [PMID 17031544].
   enzyme: glyceraldehyde-3-phosphate dehydrogenase (phosphorylating), encoded by GapC-1 (AT3G04120), AT1G13440
   enzyme: glyceraldehyde-3-phosphate dehydrogenase, encoded by GapCp-1 (AT1G79530), GapCp-2 (AT1G16300); located in plastid; evidence: PMID 19675149. Note: Glycolytic glyceraldehyde-3-phosphate dehydrogenase (GAPDH) catalyzes the conversion of glyceraldehyde-3-phosphate to 1,3-bisphosphoglycerate with concomitant reduction of NAD+ to NADH. Among the seven GAPDH genes in the Arabidopsis genome, two are plastidic, GAPCp1 (At1g79530) and GAPCp2 (At1g16300). In GAPCp1 and GAPCp2 double mutants, the NAD+-dependent GAPDH activity was reduced for about 25% in plastid-enriched fractions, when compared to controls. The double mutant plants had arrested root development, a phenotype could be reversed by serine supplementation in the growth medium. It suggests that the in vivo function of the plastidic GAPDH genes is to supply the 3-phosphoglycerate substrate to the phosphorylated pathway of serine biosynthesis in the plastid.
   follows step 5
8. 3-phospho-D-glyceroyl phosphate + ADP <=> 3-phospho-D-glycerate + ATP (EC 2.7.2.3)
   enzyme: phosphoglycerate kinase, encoded by AT3G12780, PGK (AT1G79550), AT1G56190
9. 3-phospho-D-glycerate <=> 2-phospho-D-glycerate (EC 5.4.2.11)
   enzyme: phosphoglycerate mutase (2,3-diphosphoglycerate-dependent), encoded by AT1G22170, AT3G26780, AT5G62840, AT1G78050
10. 3-phospho-D-glycerate <=> 2-phospho-D-glycerate (EC 5.4.2.12)
   enzyme: phosphoglycerate mutase (2,3-diphosphoglycerate-independent), encoded by AT4G09520, AT1G09780, AT3G08590, AT3G30841
   follows step 8
11. 2-phospho-D-glycerate <=> phosphoenolpyruvate + H2O (EC 4.2.1.11)
   enzyme: enolase, encoded by AT2G36530; evidence: PMID 12032082. Note: An Arabidopsis thaliana mutant (los2) was characterized, which exhibits a wilting phenotype under cold and light growth conditions (no phenotype was observed under dark cold or normal growth conditions) [PMID 12032082]. The point mutation was identified in the LOS gene which was predicted to encode a protein with enolase (phosphopyruvate hydratase) activity. The gene was heterologously expressed in E. coli where its function was confirmed [PMID 12032082]. Expression of the los2 mutant gene produced a protein with a significantly reduced activity at 22°C. Tissue extracts of the mutant Arabidopsis plants also had a significantly lower enolase activity at 22°C [PMID 12032082].
   enzyme: phosphopyruvate hydratase, encoded by AT2G29560
   enzyme: phosphopyruvate hydratase, encoded by AT1G74030; located in plastid
   follows step 9
12. H+ + phosphoenolpyruvate + ADP => pyruvate + ATP (EC 2.7.1.40)
   enzyme: pyruvate kinase, encoded by AT4G26390, AT3G25960, AT3G55650, AT5G56350, AT5G63680, AT3G04050, AT3G49160, AT5G08570, AT2G36580, AT3G55810, AT3G52990
   follows step 13
13. H2O + pyruvate + ATP <=> 2 H+ + phosphate + phosphoenolpyruvate + AMP (EC 2.7.9.2)
   no enzyme is linked to this step in the database

Genes (62): AT5G64380, HCEF1, FBP, AT3G05170, AT1G08940, AT5G42740, PGI1, PFK3, AT1G19600, PFK2, NARA5, PFK4, AT1G06730, PFK5, PFK6, PFK1, PFK7, PDE345, FBA6, FBA2, FBA5, FBA8, FBA4, FBA1, FBA7, TIM, TPI, GAPB, GAPC1, GAPC2, GAPCP-1, GAPCP-2, PGK1, PGK, AT1G56190, AT1G22170, MEF14, AT5G62840, PGM, AT4G09520, iPGAM1, iPGAM2, AT3G30841, LOS2, ENOC, ENO1, AT4G26390, AT3G25960, AT3G55650, AT5G56350, AT5G63680, AT3G04050, AT3G49160, AT5G08570, AT2G36580, AT3G55810, AT3G52990, PKP-BETA1, PKP-ALPHA, PKp3, CP12-2, GAPA-2

The pathway described above is: glycolysis I (from glucose 6-phosphate)

Identifier: GLYCOLYSIS
Pathway class: Glycolysis
Linked pathways: 3-phospho-D-glycerate -> glycolysis IV -> L-serine biosynthesis I; pyruvate -> pyruvate decarboxylation to acetyl CoA I -> Amino Acid Biosynthesis
References: PMID 9023215

Summary:
Supporting evidence for this pathway in Arabidopsis thaliana col: This pathway is on the list of Common Viridiplantae Pathways (CVP) generated for the COMET project, which includes pathways that are thought to be present in all or most Viridiplantae species including algae. All UPP pathways are automatically imported into databases regardless of Pathologic predictions. Summary from MetaCyc: General Background Glycolysis, which was first studied as a pathway for the utilization of glucose, is one of the major pathways of central metabolism, the other two being the pentose phosphate pathway and the TCA cycle. In organisms that possess a glycolysis pathway, it is essential under all conditions of growth, because it produces six of the 13 precursor metabolites that are the starting materials for the biosynthesis of building blocks for macromolecules and other needed small molecules (the six compounds are β-D-glucose 6-phosphate, β-D-fructofuranose 6-phosphate, glycerone phosphate, 3-phospho-D-glycerate, phosphoenolpyruvate, and pyruvate). While not universal, glycolysis is very common. Even though glycolysis is often described starting with glucose, other hexoses (e.g. fructose) can also serve as input (as its name implies - glycose is a general term for simple sugars). Glycolysis has evolved to fulfill two essential functions: i) it oxidizes hexoses to generate ATP, reductants and pyruvate, and ii) being an amphibolic pathway (pathway that involves both catabolism and anabolism), it can reversibly produce hexoses from various low-molecular weight molecules. Because various degradation pathways feed into glycolysis at many different points, glycolysis or portions of it run in the forward or reverse direction, depending on the carbon source being utilized, in order to satisfy the cell's need for precursor metabolites and energy. This switching of direction is possible because all but two of the enzymatic reactions comprising glycolysis are reversible, and the conversions catalyzed by the two exceptions are rendered functionally reversible by other enzymes (fructose-1,6-bisphosphatase and phosphoenolpyruvate synthetase) that catalyze different irreversible reactions flowing in the opposite direction. About This Pathway This pathway diagram describes the well characterized glycolysis pathway of the bacterium Escherichia coli growing with D-glucose as a source of carbon and energy. Glucose enters the cell via a phosphotransferase system (EC 2.7.1.199), and the first intracellular species, therefore, is D-glucopyranose 6-phosphate. While Escherichia coli does constitutively produce EC 2.7.1.2 (the intracellular enzyme that converts glucose to glucose-6-phosphate), it is not needed for the utilization of glucose [PMID 9023215]. Other substrates may enter glycolysis at different stages. For example, the sugars and sugar alcohols D-allose, sorbose, D-mannitol, D-sorbitol, D-mannose and sucrose, which are processed into β-D-fructofuranose 6-phosphate, enter the pathway at that stage (see glycolysis II (from fructose 6-phosphate)). For reviews, please see: Romeo, T. and J. L. Snoep, module 3.5.1.; Fraenkel, D. G. p. 189-198.
